Curated chemical-gene interactions, Comparative Toxicogenomics Database
Organism: Cyanistes caeruleus

The compound results in increased activity of protein:
- GPT (PMID 15982707)

Compound: perfluorooctane sulfonic acid (MeSH C076994)
